MNXR144698: anteisopentadecanoyl-UDP-glucosyltransferase (triglucosyl)

Reaction: UDP (MNXM1102128) + Triglucosyl-1,2 dianteisopentadecanoylglycerol (MNXM9173) = UDP-alpha-D-glucose (MNXM1364019) + Diglucosyl-1,2 dianteisopentadecanoylglycerol (MNXM6241)
Not balanced or not checked.
Compounds:
- UDP (MNXM1102128; chebi:58223), C9H11N2O12P2, charge -3, SMILES O=C1C=CN([C@@H]2O[C@H](COP(=O)([O-])OP(=O)([O-])[O-])[C@@H](O)[C@H]2O)C(=O)N1
- Triglucosyl-1,2 dianteisopentadecanoylglycerol (MNXM9173; seedM:cpd15714)
- UDP-alpha-D-glucose (MNXM1364019; chebi:58885), C15H22N2O17P2, charge -2, SMILES O=C1C=CN([C@@H]2O[C@H](COP(=O)([O-])OP(=O)([O-])O[C@H]3O[C@H](CO)[C@@H](O)[C@H](O)[C@H]3O)[C@@H](O)[C@H]2O)C(=O)N1
- Diglucosyl-1,2 dianteisopentadecanoylglycerol (MNXM6241; seedM:cpd15735)

The same reaction in each source database:
- ModelSEED rxn10251 (anteisopentadecanoyl-UDP-glucosyltransferase (triglucosyl)): UDP-glucose + Diglucosyl-1,2 dianteisopentadecanoylglycerol = UDP + Triglucosyl-1,2 dianteisopentadecanoylglycerol
